Organism: Homo sapiens

Regulation collected from pathway and interaction resources:
- Binding partners, no direction known: TUBB3 [HPRD, SPIKE; PMID 16169070, 17145710]

Intercellular roles and location: intracellular

Target: MRPL28
Identifier: Q13084
Protein name: Large ribosomal subunit protein bL28m